Relations of Homo sapiens SHD in Comparative Toxicogenomics Database, through Pathway Commons
Pathway Commons computed the links between genes from records about chemicals. Many just mean that two genes share a chemical or a treatment in the cited papers.

SHD has its expression controlled by PPARA [PMID 19710929].
SHD is affected by 5-aza-2'-deoxycytidine [PMID 23300844]; N-Nitrosopyrrolidine [PMID 32234424]; N-methyl-4-phenylpyridinium [PMID 24810058]; O-methyleugenol [PMID 32234424]; Rosiglitazone [PMID 25572481]; all-trans-retinoic acid [PMID 23724009]; aristolochic acid A [PMID 33212167]; benzo[a]pyrene [PMID 27901495, 32234424]; butanal [PMID 26079696]; cisplatin [PMID 23300844]; doxorubicin [PMID 29803840, 30031762]; hydrogen peroxide [PMID 20044591]; paracetamol [PMID 22230336]; pirinixic acid [PMID 19710929]; silicon dioxide [PMID 25895662]; sunitinib [PMID 31533062]; testosterone [PMID 33359661]; triclosan [PMID 30510588]; valproic acid [PMID 19101580, 23527032]; vorinostat [PMID 27188386].